Curated chemical-gene interactions, Comparative Toxicogenomics Database
Organism: Oreochromis niloticus

The compound results in increased activity of protein:
- CAT, G6PD (PMID 20143450)

The compound affects the activity of protein:
- CAT (PMID 16581305)

Interactions in context:
- Cadmium promotes the reaction [the compound results in increased activity of CAT protein] (PMID 20143450)
- [Cadmium co-treated with the compound] results in increased activity of G6PD protein (PMID 20143450)
- [the compound co-treated with Cadmium] results in increased activity of G6PD protein (PMID 19058294)

Effects on cell and tissue processes:
- [the compound co-treated with Cadmium] results in increased glutathione biosynthetic process, in Gills (PMID 19058294)
- [the compound co-treated with Cadmium] results in increased glutathione biosynthetic process, in Liver (PMID 19058294)
- the compound results in increased glutathione biosynthetic process, in Gills (PMID 19058294)
- the compound results in increased glutathione biosynthetic process, in Liver (PMID 19058294)

Compound: Zinc (MeSH D015032)
